# Leu_leader regulon

Organism: Escherichia coli str. K-12 substr. MG1655
Source: RegPrecise 3
Regulator type: RNA regulatory element
Size: 4 genes in 1 operons
Method: comparative genomics reconstruction; positions are relative to the first gene's start codon

Regulated operons:
- leuA-leuB-leuC-leuD. Element: TCTGGAGCTGATTTA... at -194 (score 138.5). Genes: leuA (b0074): 2-isopropylmalate synthase (EC 2.3.3.13); leuB (b0073): 3-isopropylmalate dehydrogenase (EC 1.1.1.85); leuC (b0072): 3-isopropylmalate dehydratase large subunit (EC 4.2.1.33); leuD (b0071): 3-isopropylmalate dehydratase small subunit (EC 4.2.1.33).

Biological process: Branched-chain amino acid biosynthesis
Regulator family: RF00512
Regulog: Leu_leader - Enterobacteriales
